Text mining of the figure suggests these Homo sapiens genes: PFN2

Caption: Engineered lutein synthesis pathway in Synechocystis. (A) Endogenous carotenoid and engineered lutein synthesis pathways in Synechocystis. Two plant lycopene cyclases (AtLCYe and AtLCYb) and two hydroxylases (AtCYP97A and AtCYP97C) create a novel synthesis pathway that diverges from the CruA/CruP branch and converts lycopene to lutein. The endogenous Synechocystis and introduced Arabidopsis enzymes necessary for lutein production are marked in blue and green, respectively. Abbreviations: IPP: isopentenyl diphosphate, DMAPP: dimethylallyl diphosphate, GGPP: geranylgeranyl diphosphate, CrtE: geranylgeranyl diphosphate synthase, CtrB: phytoene synthase, CrtP: phytoene desaturase, CtrQ: zeta carotene desaturase, Z-ISO: 15-cis-ζ-carotene isomerase, CrtISO: cis-to-trans carotenoid isomerase, light: photoisomerization, CruA/CruP: CruA/CruP-type of lycopene cyclases (CruA: β-cyclase activity, CruP: not proven β-cyclase activity), CrtO: β-carotene ketolase, and CrtR: β-carotene hydroxylase. A more detailed overview of the carotenoid biosynthesis pathway in cyanobacteria is given elsewhere (; ). (B) Schematic representation of the four-gene pKS-LUT construct used for lutein synthesis in Synechocystis. The construct is designed to integrate into a neutral site (slr0168) in the Synechocystis genome, via double homologous recombination mediated by the two flanking sequences HR1 and HR2. AtLCYe: ε-cyclase, AtLCYb: β-cyclase, AtCYP97A: β-hydroxylase, and AtCYP97C: ε-hydroxylase. Each Arabidopsis gene is under the control of either the Pro1 (psbA2, slr1311 derived) or the Pro2 (rbcL, slr0009 derived) promoter. After each open reading frame a specific terminator was set. Ter1 and Ter2 (slr0012 derived), Ter3 (sll1389 derived) and Ter4 (slr1311 derived). See the NCBI BioProject: PRJNA731655. The pKS-LUT vector includes a double selection cassette that confers kanamycin resistance (nptI) and sucrose sensitivity (sacB).
Paper: Introduction of the Carotenoid Biosynthesis α-Branch Into Synechocystis sp. PCC 6803 for Lutein Production. Martin Lehmann, et al. Front Plant Sci. 2021;12:699424. PMC8291087, F1
Pathway figure: Introduction of the Carotenoid Biosynthesis Alpha-Branch Into Synechocystis sp. PCC 6803 for Lutein Production
